MNXR166887: reaction in the MetaNetX namespace

Reaction: hexadecanoate + H(+) + ergosterol = ergosteryl hexadecanoate + H2O
Mass and charge balanced.
Compounds:
- hexadecanoate (MNXM108; chebi:7896), C16H31O2, charge -1, SMILES CCCCCCCCCCCCCCCC(=O)[O-]
- H(+) (MNXM1; mnx:PROTON), H, charge 1, SMILES [H+]
- ergosterol (MNXM741449; chebi:16933), C28H44O, charge 0, SMILES CC(C)[C@@H](C)/C=C/[C@@H](C)[C@H]1CC[C@H]2C3=CC=C4C[C@@H](O)CC[C@]4(C)[C@H]3CC[C@]12C
- ergosteryl hexadecanoate (MNXM97236; chebi:64976), C44H74O2, charge 0, SMILES CCCCCCCCCCCCCCCC(=O)O[C@H]1CC[C@@]2(C)C(=CC=C3[C@@H]4CC[C@H]([C@H](C)/C=C/[C@H](C)C(C)C)[C@@]4(C)CC[C@@H]32)C1
- H2O (WATER; mnx:WATER), H2O, charge 0, SMILES [H]O[H]

The same reaction in each source database:
- Rhea 33543: ergosteryl hexadecanoate + H2O = ergosterol + hexadecanoate + H(+)
